MIR6089 (Homo sapiens): relations recorded in Comparative Toxicogenomics Database

MIR6089 is affected by chromium(6+) [PMID 35101437]; decabromodiphenyl ether [PMID 34166751].